Pathway figure: Patchoulol synthesis pathway in Marchantia paleacea
Paper: Matching is the Key Factor to Improve the Production of Patchoulol in the Plant Chassis of Marchantia paleacea. Yaojie Zhang, et al. ACS Omega. 2020 Dec 29;5(51):33028-33038. PMC7774073, F2
